A comparison of classical lysosomal Ca2+signaling with Ca2+ release from cytolytic granules
Preferential Coupling of the NAADP Pathway to Exocytosis in T-Cells. Lianne C. Davis, et al. Messenger (Los Angel). ;4(1):53-66. PMC4910867, F1

A comparison of classical lysosomal Ca2+signaling with Ca2+ release from cytolytic granules. Simplistic cartoons of Ca2+ and H+ homeostasis in acidic organelles: the V-H+-APase pumps H+ into and acidifies the organelle lumen. Ca2+ is imported into the lumen by exploiting the energy of the H+ gradient in some version of Ca2+/H+ exchange (CHX). Ca2+ is released through Ca2+-permeable TPCs gated by NAADP. (A) Lysosomes are important acidic Ca2+ stores contributing to distal downstream global Ca2+ responses, such as muscle contraction and cell differentiation. (B) Cytolytic granules are essentially the lysosomes of the cytotoxic T-lymphocyte, but with the additional function of being ‘secretory lysosomes’: Granzyme B (GrB) and Perforin are exocytosed in response to Ca2+ release by NAADP in an ‘autocrine’ fashion ().
